Curated chemical-gene interactions, Comparative Toxicogenomics Database (part 3 of 21)
Organism: Homo sapiens

- [manganese chloride results in increased abundance of the compound] which results in increased expression of BLOC1S3 mRNA (PMID 39836092)
- [[sodium arsenite results in increased abundance of Arsenic] co-treated with [manganese chloride results in increased abundance of the compound]] results in increased expression of BLOC1S3 mRNA (PMID 39836092)
- [manganese chloride results in increased abundance of the compound] which results in decreased expression of BLVRA mRNA (PMID 39836092)
- [[sodium arsenite results in increased abundance of Arsenic] co-treated with [manganese chloride results in increased abundance of the compound]] results in increased expression of BMAL2 mRNA (PMID 39836092)
- [[sodium arsenite results in increased abundance of Arsenic] co-treated with [manganese chloride results in increased abundance of the compound]] results in decreased expression of BMERB1 mRNA (PMID 39836092)
- [[sodium arsenite results in increased abundance of Arsenic] co-treated with [manganese chloride results in increased abundance of the compound]] results in decreased expression of BMPR1A mRNA (PMID 39836092)
- [[sodium arsenite results in increased abundance of Arsenic] co-treated with [manganese chloride results in increased abundance of the compound]] results in decreased expression of BMPR2 mRNA (PMID 39836092)
- [[sodium arsenite results in increased abundance of Arsenic] co-treated with [manganese chloride results in increased abundance of the compound]] results in increased expression of BNC1 mRNA (PMID 39836092)
- [[sodium arsenite results in increased abundance of Arsenic] co-treated with [manganese chloride results in increased abundance of the compound]] results in decreased expression of BNC2 mRNA (PMID 39836092)
- [manganese chloride results in increased abundance of the compound] which results in decreased expression of BNIP1 mRNA (PMID 39836092)
- [[sodium arsenite results in increased abundance of Arsenic] co-treated with [manganese chloride results in increased abundance of the compound]] results in increased expression of BNIP3 mRNA (PMID 39836092)
- [manganese chloride results in increased abundance of the compound] which results in increased expression of BNIP3L mRNA (PMID 39836092)
- [[sodium arsenite results in increased abundance of Arsenic] co-treated with [manganese chloride results in increased abundance of the compound]] results in decreased expression of BOD1L1 mRNA (PMID 39836092)
- [manganese chloride results in increased abundance of the compound] which results in decreased expression of BOK mRNA (PMID 39836092)
- [[sodium arsenite results in increased abundance of Arsenic] co-treated with [manganese chloride results in increased abundance of the compound]] results in increased expression of BPNT1 mRNA (PMID 39836092)
- [[sodium arsenite results in increased abundance of Arsenic] co-treated with [manganese chloride results in increased abundance of the compound]] results in decreased expression of BRCA1 mRNA (PMID 39836092)
- [manganese chloride results in increased abundance of the compound] which results in decreased expression of BRD9 mRNA (PMID 39836092)
- [[sodium arsenite results in increased abundance of Arsenic] co-treated with [manganese chloride results in increased abundance of the compound]] results in increased expression of BRF2 mRNA (PMID 39836092)
- [manganese chloride results in increased abundance of the compound] which results in increased expression of BRWD3 mRNA (PMID 39836092)
- [[sodium arsenite results in increased abundance of Arsenic] co-treated with [manganese chloride results in increased abundance of the compound]] results in increased expression of BSDC1 mRNA (PMID 39836092)
- [manganese chloride results in increased abundance of the compound] which results in decreased expression of BTAF1 mRNA (PMID 39836092)
- [[sodium arsenite results in increased abundance of Arsenic] co-treated with [manganese chloride results in increased abundance of the compound]] results in decreased expression of BTAF1 mRNA (PMID 39836092)
- [[sodium arsenite results in increased abundance of Arsenic] co-treated with [manganese chloride results in increased abundance of the compound]] results in decreased expression of BTBD2 mRNA (PMID 39836092)
- [[sodium arsenite results in increased abundance of Arsenic] co-treated with [manganese chloride results in increased abundance of the compound]] results in decreased expression of BTBD3 mRNA (PMID 39836092)
- [[sodium arsenite results in increased abundance of Arsenic] co-treated with [manganese chloride results in increased abundance of the compound]] results in decreased expression of BTBD6 mRNA (PMID 39836092)
- [[sodium arsenite results in increased abundance of Arsenic] co-treated with [manganese chloride results in increased abundance of the compound]] results in decreased expression of BTBD9 mRNA (PMID 39836092)
- [[sodium arsenite results in increased abundance of Arsenic] co-treated with [manganese chloride results in increased abundance of the compound]] results in increased expression of BTN2A1 mRNA (PMID 39836092)
- [[sodium arsenite results in increased abundance of Arsenic] co-treated with [manganese chloride results in increased abundance of the compound]] results in decreased expression of BTN3A1 mRNA (PMID 39836092)
- [[sodium arsenite results in increased abundance of Arsenic] co-treated with [manganese chloride results in increased abundance of the compound]] results in decreased expression of BTN3A2 mRNA (PMID 39836092)
- [[sodium arsenite results in increased abundance of Arsenic] co-treated with [manganese chloride results in increased abundance of the compound]] results in decreased expression of BUD13 mRNA (PMID 39836092)
- [[sodium arsenite results in increased abundance of Arsenic] co-treated with [manganese chloride results in increased abundance of the compound]] results in increased expression of BUD23 mRNA (PMID 39836092)
- [[sodium arsenite results in increased abundance of Arsenic] co-treated with [manganese chloride results in increased abundance of the compound]] results in increased expression of BUD31 mRNA (PMID 39836092)
- [[sodium arsenite results in increased abundance of Arsenic] co-treated with [manganese chloride results in increased abundance of the compound]] results in decreased expression of C10ORF95-AS1 mRNA (PMID 39836092)
- [manganese chloride results in increased abundance of the compound] which results in increased expression of C12ORF43 mRNA (PMID 39836092)
- [[sodium arsenite results in increased abundance of Arsenic] co-treated with [manganese chloride results in increased abundance of the compound]] results in increased expression of C12ORF43 mRNA (PMID 39836092)
- [manganese chloride results in increased abundance of the compound] which results in increased expression of C15ORF61 mRNA (PMID 39836092)
- [manganese chloride results in increased abundance of the compound] which results in increased expression of C16ORF87 mRNA (PMID 39836092)
- [[sodium arsenite results in increased abundance of Arsenic] co-treated with [manganese chloride results in increased abundance of the compound]] results in decreased expression of C18ORF54 mRNA (PMID 39836092)
- [manganese chloride results in increased abundance of the compound] which results in increased expression of C1ORF159 mRNA (PMID 39836092)
- [manganese chloride results in increased abundance of the compound] which results in increased expression of C1ORF198 mRNA (PMID 39836092)
- [[sodium arsenite results in increased abundance of Arsenic] co-treated with [manganese chloride results in increased abundance of the compound]] results in decreased expression of C1ORF21 mRNA (PMID 39836092)
- [[sodium arsenite results in increased abundance of Arsenic] co-treated with [manganese chloride results in increased abundance of the compound]] results in increased expression of C1ORF74 mRNA (PMID 39836092)
- [[sodium arsenite results in increased abundance of Arsenic] co-treated with [manganese chloride results in increased abundance of the compound]] results in increased expression of C1QBP mRNA (PMID 39836092)
- [[sodium arsenite results in increased abundance of Arsenic] co-treated with [manganese chloride results in increased abundance of the compound]] results in decreased expression of C1QL4 mRNA (PMID 39836092)
- [[sodium arsenite results in increased abundance of Arsenic] co-treated with [manganese chloride results in increased abundance of the compound]] results in decreased expression of C1QTNF6 mRNA (PMID 39836092)
- [[sodium arsenite results in increased abundance of Arsenic] co-treated with [manganese chloride results in increased abundance of the compound]] results in decreased expression of C1RL mRNA (PMID 39836092)
- [[sodium arsenite results in increased abundance of Arsenic] co-treated with [manganese chloride results in increased abundance of the compound]] results in increased expression of C2ORF42 mRNA (PMID 39836092)
- [manganese chloride results in increased abundance of the compound] which results in decreased expression of C5AR1 mRNA (PMID 39836092)
- [[sodium arsenite results in increased abundance of Arsenic] co-treated with [manganese chloride results in increased abundance of the compound]] results in decreased expression of C5ORF24 mRNA (PMID 39836092)
- [[sodium arsenite results in increased abundance of Arsenic] co-treated with [manganese chloride results in increased abundance of the compound]] results in decreased expression of C6ORF120 mRNA (PMID 39836092)
- [manganese chloride results in increased abundance of the compound] which results in increased expression of C6ORF132 mRNA (PMID 39836092)
- [[sodium arsenite results in increased abundance of Arsenic] co-treated with [manganese chloride results in increased abundance of the compound]] results in increased expression of C6ORF132 mRNA (PMID 39836092)
- [manganese chloride results in increased abundance of the compound] which results in increased expression of C7ORF25 mRNA (PMID 39836092)
- [[sodium arsenite results in increased abundance of Arsenic] co-treated with [manganese chloride results in increased abundance of the compound]] results in increased expression of C8ORF33 mRNA (PMID 39836092)
- [manganese chloride results in increased abundance of the compound] which results in increased expression of C9ORF78 mRNA (PMID 39836092)
- [[sodium arsenite results in increased abundance of Arsenic] co-treated with [manganese chloride results in increased abundance of the compound]] results in decreased expression of CAAP1 mRNA (PMID 39836092)
- [[sodium arsenite results in increased abundance of Arsenic] co-treated with [manganese chloride results in increased abundance of the compound]] results in increased expression of CACNB1 mRNA (PMID 39836092)
- [[sodium arsenite results in increased abundance of Arsenic] co-treated with [manganese chloride results in increased abundance of the compound]] results in decreased expression of CACNG4 mRNA (PMID 39836092)
- [[sodium arsenite results in increased abundance of Arsenic] co-treated with [manganese chloride results in increased abundance of the compound]] results in increased expression of CACYBP mRNA (PMID 39836092)
- [manganese chloride results in increased abundance of the compound] which results in decreased expression of CAD mRNA (PMID 39836092)
- [[sodium arsenite results in increased abundance of Arsenic] co-treated with [manganese chloride results in increased abundance of the compound]] results in increased expression of CADM4 mRNA (PMID 39836092)
- [[sodium arsenite results in increased abundance of Arsenic] co-treated with [manganese chloride results in increased abundance of the compound]] results in decreased expression of CALCOCO1 mRNA (PMID 39836092)
- [[sodium arsenite results in increased abundance of Arsenic] co-treated with [manganese chloride results in increased abundance of the compound]] results in increased expression of CALD1 mRNA (PMID 39836092)
- [manganese chloride results in increased abundance of the compound] which results in increased expression of CALHM2 mRNA (PMID 39836092)
- [[sodium arsenite results in increased abundance of Arsenic] co-treated with [manganese chloride results in increased abundance of the compound]] results in increased expression of CALHM2 mRNA (PMID 39836092)
- [manganese chloride results in increased abundance of the compound] which results in increased expression of CAMLG mRNA (PMID 39836092)
- [[sodium arsenite results in increased abundance of Arsenic] co-treated with [manganese chloride results in increased abundance of the compound]] results in increased expression of CAMLG mRNA (PMID 39836092)
- [[sodium arsenite results in increased abundance of Arsenic] co-treated with [manganese chloride results in increased abundance of the compound]] results in increased expression of CAMSAP1 mRNA (PMID 39836092)
- [[sodium arsenite results in increased abundance of Arsenic] co-treated with [manganese chloride results in increased abundance of the compound]] results in decreased expression of CARD10 mRNA (PMID 39836092)
- [manganese chloride results in increased abundance of the compound] which results in increased expression of CARD8 mRNA (PMID 39836092)
- [[sodium arsenite results in increased abundance of Arsenic] co-treated with [manganese chloride results in increased abundance of the compound]] results in decreased expression of CARMIL1 mRNA (PMID 39836092)
- [manganese chloride results in increased abundance of the compound] which results in increased expression of CARNS1 mRNA (PMID 39836092)
- [[sodium arsenite results in increased abundance of Arsenic] co-treated with [manganese chloride results in increased abundance of the compound]] results in decreased expression of CASK mRNA (PMID 39836092)
- [Lead co-treated with Cadmium co-treated with Mercury co-treated with Copper co-treated with Zinc co-treated with the compound co-treated with Chromium co-treated with Nickel] results in increased cleavage of CASP3 protein (PMID 29115570)
- Luteolin inhibits the reaction [[Lead co-treated with Cadmium co-treated with Mercury co-treated with Copper co-treated with Zinc co-treated with the compound co-treated with Chromium co-treated with Nickel] results in increased cleavage of CASP3 protein] (PMID 29115570)
- SNCA protein inhibits the reaction [the compound results in increased activity of CASP3 protein] (PMID 25416158)
- [[sodium arsenite results in increased abundance of Arsenic] co-treated with [manganese chloride results in increased abundance of the compound]] results in increased expression of CASP4 mRNA (PMID 39836092)
- [manganese chloride results in increased abundance of the compound] which results in decreased expression of CASP6 mRNA (PMID 39836092)
- [manganese chloride results in increased abundance of the compound] which results in increased expression of CASP8 mRNA (PMID 39836092)
- [[sodium arsenite results in increased abundance of Arsenic] co-treated with [manganese chloride results in increased abundance of the compound]] results in increased expression of CASP8 mRNA (PMID 39836092)
- [Lead co-treated with Cadmium co-treated with Mercury co-treated with Copper co-treated with Zinc co-treated with the compound co-treated with Chromium co-treated with Nickel] results in increased cleavage of CASP9 protein (PMID 29115570)
- Luteolin inhibits the reaction [[Lead co-treated with Cadmium co-treated with Mercury co-treated with Copper co-treated with Zinc co-treated with the compound co-treated with Chromium co-treated with Nickel] results in increased cleavage of CASP9 protein] (PMID 29115570)
- SNCA protein inhibits the reaction [the compound results in increased activity of CASP9 protein] (PMID 25416158)
- [manganese chloride results in increased abundance of the compound] which results in increased expression of CASZ1 mRNA (PMID 39836092)
- [[sodium arsenite results in increased abundance of Arsenic] co-treated with [manganese chloride results in increased abundance of the compound]] results in increased expression of CASZ1 mRNA (PMID 39836092)
- [[sodium arsenite results in increased abundance of Arsenic] co-treated with [manganese chloride results in increased abundance of the compound]] results in decreased expression of CAV2 mRNA (PMID 39836092)
- [[sodium arsenite results in increased abundance of Arsenic] co-treated with [manganese chloride results in increased abundance of the compound]] results in increased expression of CBR1 mRNA (PMID 39836092)
- [manganese chloride results in increased abundance of the compound] which results in decreased expression of CBS mRNA (PMID 39836092)
- [[sodium arsenite results in increased abundance of Arsenic] co-treated with [manganese chloride results in increased abundance of the compound]] results in increased expression of CBX4 mRNA (PMID 39836092)
- [[sodium arsenite results in increased abundance of Arsenic] co-treated with [manganese chloride results in increased abundance of the compound]] results in increased expression of CBX6 mRNA (PMID 39836092)
- [[sodium arsenite results in increased abundance of Arsenic] co-treated with [manganese chloride results in increased abundance of the compound]] results in decreased expression of CCBE1 mRNA (PMID 39836092)
- [[sodium arsenite results in increased abundance of Arsenic] co-treated with [manganese chloride results in increased abundance of the compound]] results in decreased expression of CCDC136 mRNA (PMID 39836092)
- [manganese chloride results in increased abundance of the compound] which results in decreased expression of CCDC137 mRNA (PMID 39836092)
- [[sodium arsenite results in increased abundance of Arsenic] co-treated with [manganese chloride results in increased abundance of the compound]] results in decreased expression of CCDC14 mRNA (PMID 39836092)
- [[sodium arsenite results in increased abundance of Arsenic] co-treated with [manganese chloride results in increased abundance of the compound]] results in decreased expression of CCDC144NL-AS1 mRNA (PMID 39836092)
- [manganese chloride results in increased abundance of the compound] which results in increased expression of CCDC174 mRNA (PMID 39836092)
- [manganese chloride results in increased abundance of the compound] which results in increased expression of CCDC18 mRNA (PMID 39836092)
- [manganese chloride results in increased abundance of the compound] which results in increased expression of CCDC43 mRNA (PMID 39836092)
- [[sodium arsenite results in increased abundance of Arsenic] co-treated with [manganese chloride results in increased abundance of the compound]] results in increased expression of CCDC43 mRNA (PMID 39836092)
- [[sodium arsenite results in increased abundance of Arsenic] co-treated with [manganese chloride results in increased abundance of the compound]] results in increased expression of CCDC59 mRNA (PMID 39836092)
- [[sodium arsenite results in increased abundance of Arsenic] co-treated with [manganese chloride results in increased abundance of the compound]] results in decreased expression of CCDC74A mRNA (PMID 39836092)
- [[sodium arsenite results in increased abundance of Arsenic] co-treated with [manganese chloride results in increased abundance of the compound]] results in decreased expression of CCDC74B mRNA (PMID 39836092)
- [[sodium arsenite results in increased abundance of Arsenic] co-treated with [manganese chloride results in increased abundance of the compound]] results in increased expression of CCDC77 mRNA (PMID 39836092)
- [manganese chloride results in increased abundance of the compound] which results in decreased expression of CCDC85A mRNA (PMID 39836092)
- [[sodium arsenite results in increased abundance of Arsenic] co-treated with [manganese chloride results in increased abundance of the compound]] results in decreased expression of CCDC85A mRNA (PMID 39836092)
- [manganese chloride results in increased abundance of the compound] which results in decreased expression of CCDC85C mRNA (PMID 39836092)
- [[sodium arsenite results in increased abundance of Arsenic] co-treated with [manganese chloride results in increased abundance of the compound]] results in increased expression of CCDC86 mRNA (PMID 39836092)
- [[sodium arsenite results in increased abundance of Arsenic] co-treated with [manganese chloride results in increased abundance of the compound]] results in decreased expression of CCDC88A mRNA (PMID 39836092)
- [[sodium arsenite results in increased abundance of Arsenic] co-treated with [manganese chloride results in increased abundance of the compound]] results in decreased expression of CCDC92 mRNA (PMID 39836092)
- [[sodium arsenite results in increased abundance of Arsenic] co-treated with [manganese chloride results in increased abundance of the compound]] results in increased expression of CCN2 mRNA (PMID 39836092)
- [[sodium arsenite results in increased abundance of Arsenic] co-treated with [manganese chloride results in increased abundance of the compound]] results in decreased expression of CCNA2 mRNA (PMID 39836092)
- [manganese chloride results in increased abundance of the compound] which results in decreased expression of CCNB1 mRNA (PMID 38503349)
- [[sodium arsenite results in increased abundance of Arsenic] co-treated with [manganese chloride results in increased abundance of the compound]] results in increased expression of CCNC mRNA (PMID 39836092)
- [manganese chloride results in increased abundance of the compound] which results in increased expression of CCND1 mRNA (PMID 38503349)
- [[sodium arsenite results in increased abundance of Arsenic] co-treated with [manganese chloride results in increased abundance of the compound]] results in increased expression of CCND1 mRNA (PMID 39836092)
- [manganese chloride results in increased abundance of the compound] which results in decreased expression of CCNE1 mRNA (PMID 38503349, 39836092)
- [manganese chloride results in increased abundance of the compound] which results in decreased expression of CCNE1 protein (PMID 38503349)
- [[sodium arsenite results in increased abundance of Arsenic] co-treated with [manganese chloride results in increased abundance of the compound]] results in decreased expression of CCNE2 mRNA (PMID 39836092)
- [manganese chloride results in increased abundance of the compound] which results in increased expression of CCNG1 mRNA (PMID 39836092)
- [[sodium arsenite results in increased abundance of Arsenic] co-treated with [manganese chloride results in increased abundance of the compound]] results in decreased expression of CCNG2 mRNA (PMID 39836092)
- [manganese chloride results in increased abundance of the compound] which results in increased expression of CCNJ mRNA (PMID 39836092)
- [[sodium arsenite results in increased abundance of Arsenic] co-treated with [manganese chloride results in increased abundance of the compound]] results in increased expression of CCNJ mRNA (PMID 39836092)
- [manganese chloride results in increased abundance of the compound] which results in increased expression of CCSAP mRNA (PMID 39836092)
- [[sodium arsenite results in increased abundance of Arsenic] co-treated with [manganese chloride results in increased abundance of the compound]] results in increased expression of CCSAP mRNA (PMID 39836092)
- [[sodium arsenite results in increased abundance of Arsenic] co-treated with [manganese chloride results in increased abundance of the compound]] results in increased expression of CCT4 mRNA (PMID 39836092)
- [manganese chloride results in increased abundance of the compound] which results in decreased expression of CCT7 mRNA (PMID 39836092)
- [[sodium arsenite results in increased abundance of Arsenic] co-treated with [manganese chloride results in increased abundance of the compound]] results in decreased expression of CD109 mRNA (PMID 39836092)
- [[sodium arsenite results in increased abundance of Arsenic] co-treated with [manganese chloride results in increased abundance of the compound]] results in decreased expression of CD24 mRNA (PMID 39836092)
- [[sodium arsenite results in increased abundance of Arsenic] co-treated with [manganese chloride results in increased abundance of the compound]] results in decreased expression of CD248 mRNA (PMID 39836092)
- [manganese chloride results in increased abundance of the compound] which results in increased expression of CD274 mRNA (PMID 39836092)
- [manganese chloride results in increased abundance of the compound] which results in increased expression of CD320 mRNA (PMID 39836092)
- [[sodium arsenite results in increased abundance of Arsenic] co-treated with [manganese chloride results in increased abundance of the compound]] results in increased expression of CD320 mRNA (PMID 39836092)
- [[sodium arsenite results in increased abundance of Arsenic] co-treated with [manganese chloride results in increased abundance of the compound]] results in increased expression of CD68 mRNA (PMID 39836092)
- [[sodium arsenite results in increased abundance of Arsenic] co-treated with [manganese chloride results in increased abundance of the compound]] results in increased expression of CD82 mRNA (PMID 39836092)
- [[sodium arsenite results in increased abundance of Arsenic] co-treated with [manganese chloride results in increased abundance of the compound]] results in increased expression of CD83 mRNA (PMID 39836092)
- [manganese chloride results in increased abundance of the compound] which results in decreased expression of CD99 mRNA (PMID 39836092)
- [[sodium arsenite results in increased abundance of Arsenic] co-treated with [manganese chloride results in increased abundance of the compound]] results in decreased expression of CD99 mRNA (PMID 39836092)
- [[sodium arsenite results in increased abundance of Arsenic] co-treated with [manganese chloride results in increased abundance of the compound]] results in decreased expression of CD99L2 mRNA (PMID 39836092)
- [manganese chloride results in increased abundance of the compound] which results in increased expression of CDADC1 mRNA (PMID 39836092)
- [[sodium arsenite results in increased abundance of Arsenic] co-treated with [manganese chloride results in increased abundance of the compound]] results in increased expression of CDADC1 mRNA (PMID 39836092)
- [[sodium arsenite results in increased abundance of Arsenic] co-treated with [manganese chloride results in increased abundance of the compound]] results in increased expression of CDC25A mRNA (PMID 39836092)
- [manganese chloride results in increased abundance of the compound] which results in decreased expression of CDC25B mRNA (PMID 39836092)
- [[sodium arsenite results in increased abundance of Arsenic] co-treated with [manganese chloride results in increased abundance of the compound]] results in decreased expression of CDC25B mRNA (PMID 39836092)
- [manganese chloride results in increased abundance of the compound] which results in decreased expression of CDC42BPB mRNA (PMID 39836092)
- [[sodium arsenite results in increased abundance of Arsenic] co-treated with [manganese chloride results in increased abundance of the compound]] results in decreased expression of CDC42EP3 mRNA (PMID 39836092)
- [[sodium arsenite results in increased abundance of Arsenic] co-treated with [manganese chloride results in increased abundance of the compound]] results in decreased expression of CDC45 mRNA (PMID 39836092)
- [[sodium arsenite results in increased abundance of Arsenic] co-treated with [manganese chloride results in increased abundance of the compound]] results in decreased expression of CDCA2 mRNA (PMID 39836092)
- [[sodium arsenite results in increased abundance of Arsenic] co-treated with [manganese chloride results in increased abundance of the compound]] results in decreased expression of CDCP1 mRNA (PMID 39836092)
- [[sodium arsenite results in increased abundance of Arsenic] co-treated with [manganese chloride results in increased abundance of the compound]] results in decreased expression of CDH24 mRNA (PMID 39836092)
- [[sodium arsenite results in increased abundance of Arsenic] co-treated with [manganese chloride results in increased abundance of the compound]] results in decreased expression of CDK10 mRNA (PMID 39836092)
- [manganese chloride results in increased abundance of the compound] which results in decreased expression of CDK12 mRNA (PMID 39836092)
- [[sodium arsenite results in increased abundance of Arsenic] co-treated with [manganese chloride results in increased abundance of the compound]] results in decreased expression of CDK2 mRNA (PMID 39836092)
- [[sodium arsenite results in increased abundance of Arsenic] co-treated with [manganese chloride results in increased abundance of the compound]] results in decreased expression of CDK2AP2 mRNA (PMID 39836092)
- [manganese chloride results in increased abundance of the compound] which results in decreased expression of CDK5RAP3 mRNA (PMID 39836092)
- [[sodium arsenite results in increased abundance of Arsenic] co-treated with [manganese chloride results in increased abundance of the compound]] results in decreased expression of CDK5RAP3 mRNA (PMID 39836092)
- [[sodium arsenite results in increased abundance of Arsenic] co-treated with [manganese chloride results in increased abundance of the compound]] results in increased expression of CDK6 mRNA (PMID 39836092)
- [[sodium arsenite results in increased abundance of Arsenic] co-treated with [manganese chloride results in increased abundance of the compound]] results in decreased expression of CDKAL1 mRNA (PMID 39836092)
- [manganese chloride results in increased abundance of the compound] which results in increased expression of CDKL5 mRNA (PMID 39836092)
- [[sodium arsenite results in increased abundance of Arsenic] co-treated with [manganese chloride results in increased abundance of the compound]] results in increased expression of CDKL5 mRNA (PMID 39836092)

Compound: Manganese (MeSH D008345)
